Pentazocine
Cavia porcellus, Comparative Toxicogenomics Database, MeSH D010423

Pentazocine binds to protein:
- SIGMAR1 (PMID 9352539)
